Toluene degradation pathway (EAWAG Biocatalysis/Biodegradation Database)

Toluene (methylbenzene) is an aromatic hydrocarbon natural product of diagenic origin and an important commercial chemical. It is, for example, commonly used as a paint thinning agent and in other solvent applications. The BTEX mixtures referred to in bioremediation applications contain benzene, ethylbenzene, TOLUENE, and xylenes. The biodegradation of toluene has been well-studied at the molecular level and it, thus, serves as one of the principal models for understanding the mechanisms of bacterial benzene ring metabolism. This page shows only its aerobic pathway. The anaerobic degradation of toluene is documented elsewhere in the UM-BBD.
An alternate pathway for the degradation of 3-hydroxytoluene (m-cresol) by P. alcaligenes and P. putida is presented in the m-Cresol Pathway.
Toluene degradation can be initiated by oxidation of the methyl group (Shaw and Harayama, 1992), ring monooxidation at positions 2, 3, or 4 (Shields et al., 1995, Olsen et al., 1994, and Yen et al., 1991), or ring 2,3-dioxidation (Wackett et al., 1988). The enzyme that starts the ring dioxidation branch of this pathway, toluene 1,2-dioxygenase, has many other catalytic abilities, which are documented in a table of the Reactions of Toluene 1,2-Dioxygenase.
The following is a text-format toluene degradation pathway. Organisms which can initiate the pathway are given, but other organisms may also carry out later steps. Follow the links for more information on compounds or reactions.
Organisms known to start this pathway: Burkholderia cepacia G4; Pseudomonas mendocina KR1; Pseudomonas mendocina pTOL; Pseudomonas mendocina pWWO; Pseudomonas pickettii PK01; Pseudomonas putida; Pseudomonas putida F1; Pseudomonas putida mt-2.

Reactions in order from the starting compound:
1. Toluene (Cc1ccccc1) + NADH + H+ + O2 => Toluene-cis-1,2-dihydrodiol (CC1=CC=C[C@@H](O)[C@H]1O) + NAD+; catalysed by toluene dioxygenase (EC 1.14.12.11); rule bt0369: mono-carbon-substituted Benzenoid to 1-substituted-2,3-dihydrodihydroxy Benzenoid; reference: Wackett LP, Kwart LD, Gibson DT. Biochemistry (1988) 27(4): 1360-7.
2. Toluene (Cc1ccccc1) + NADH + H+ + O2 => 4-Hydroxytoluene (Cc1ccc(O)cc1) + NAD+ + H2O; catalysed by toluene 4-monooxygenase (EC 1.14.13.-); rule bt0013: monosubstituted Benzenoid to Add p-OH; reference: Yen KM, Karl MR, Blatt LM, Simon MJ, Winter RB, Fausset PR, Lu HS, Harcourt AA, Chen KK. J Bacteriol (1991) 173(17): 5315-27.
3. Toluene (Cc1ccccc1) + NADH + O2 => 2-Hydroxytoluene (Cc1ccccc1O) + NAD+ + OH-; catalysed by toluene 2-monooxygenase (EC 1.14.13.-); rule bt0011: monosubstituted Benzenoid to Add o-OH; reference: Shields MS, Reagin MJ, Gerger RR, Campbell R, Somerville C. Appl Environ Microbiol (1995) 61(4): 1352-6.
4. Toluene (Cc1ccccc1) + NADH + H+ + 02 => Benzyl alcohol (OCc1ccccc1) + NAD+ + H2O; catalysed by xylene monooxygenase (EC 1.14.13.-); rule bt0036: aromatic Methyl to primary Alcohol; reference: Shaw JP, Harayama S. Eur J Biochem (1992) 209(1): 51-61.
5. Toluene (Cc1ccccc1) + O2 + 2H+ + 2e- => 3-Hydroxytoluene (Cc1cccc(O)c1) + H2O; catalysed by toluene 3-monooxygenase (EC 1.14.-.-); rule bt0012: monosubstituted Benzenoid to Add m-OH; reference: Olsen RH, Kukor JJ, Kaphammer B. J Bacteriol (1994) 176(12): 3749-56.
6. Toluene-cis-1,2-dihydrodiol (CC1=CC=C[C@@H](O)[C@H]1O) + NAD+ => 3-Methylcatechol (Cc1cccc(O)c1O) + NADH + H+; catalysed by cis-1,2-dihydrobenzene-1,2-diol dehydrogenase (EC 1.3.1.19); rule bt0255: vic-Dihydrodihydroxyaromatic to vic-Dihydroxyaromatic; reference: Simpson HD, Green J, Dalton H. Biochem J (1987) 244(3): 585-90.
7. 4-Hydroxytoluene (Cc1ccc(O)cc1) + H2O + acceptor + H2O + acceptor => 4-Hydroxybenzaldehyde (Oc1ccc(C=O)cc1) + 2e- + 2H+ + reduced acceptor + 2e- + 2H+ + reduced acceptor; catalysed by 4-cresol dehydrogenase (EC 1.17.99.1); via [4-hydroxybenzyl alcohol]; rule bt0036: aromatic Methyl to primary Alcohol; rule bt0001: primary Alcohol to Aldehyde; reference: McIntire W, Singer TP, Smith AJ, Mathews FS. Biochemistry (1986) 25(20): 5975-81.
8. 2-Hydroxytoluene (Cc1ccccc1O) + NADH + H+ + O2 => 3-Methylcatechol (Cc1cccc(O)c1O) + NAD+ + H2O; catalysed by toluene 2-monooxygenase (EC 1.14.13.-); rule bt0014: 1-Hydroxy-2-unsubstituted aromatic to 1,2-Dihydroxyaromatic; reference: Shields MS, Reagin MJ, Gerger RR, Campbell R, Somerville C. Appl Environ Microbiol (1995) 61(4): 1352-6.
9. Benzyl alcohol (OCc1ccccc1) + NAD+ => Benzaldehyde (O=Cc1ccccc1) + NADH + H+; catalysed by benzyl alcohol dehydrogenase (EC 1.1.1.90); rule bt0001: primary Alcohol to Aldehyde; reference: Shaw JP, Rekik M, Schwager F, Harayama S. J Biol Chem (1993) 268(15): 10842-50.
10. 3-Hydroxytoluene (Cc1cccc(O)c1) + O2 + 2H+ + 2e- => 3-Methylcatechol (Cc1cccc(O)c1O) + H2O; catalysed by toluene 3-monooxygenase (EC 1.14.-.-); rule bt0014: 1-Hydroxy-2-unsubstituted aromatic to 1,2-Dihydroxyaromatic; reference: Olsen RH, Kukor JJ, Kaphammer B. J Bacteriol (1994) 176(12): 3749-56.
11. 3-Methylcatechol (Cc1cccc(O)c1O) + O2 => cis,cis-2-Hydroxy-6-oxohept-2,4-dienoate (CC(=O)\C=C/C=C(/O)C([O-])=O) + H+; catalysed by catechol 2,3-dioxygenase (EC 1.13.11.2); rule bt0008: vic-Dihydroxybenzenoid to extradiol ring cleavage; reference: Kukor JJ, Olsen RH. J Bacteriol (1991) 173(15): 4587-94.
12. 4-Hydroxybenzaldehyde (Oc1ccc(C=O)cc1) + NAD+ + OH- => 4-Hydroxybenzoate (Oc1ccc(cc1)C([O-])=O) + NADH + H+; catalysed by p-hydroxybenzaldehyde dehydrogenase (EC 1.2.1.64); rule bt0003: Aldehyde to Carboxylate; reference: Bossert ID, Whited G, Gibson DT, Young LY. J Bacteriol (1989) 171(6): 2956-62.
13. Benzaldehyde (O=Cc1ccccc1) + NAD+ + OH- => Benzoate ([O-]C(=O)c1ccccc1) + NADH + H+; catalysed by benzaldehyde dehydrogenase (NAD+) (EC 1.2.1.28); rule bt0003: Aldehyde to Carboxylate; reference: Inoue J, Shaw JP, Rekik M, Harayama S. J Bacteriol (1995) 177(5): 1196-201.
14. cis,cis-2-Hydroxy-6-oxohept-2,4-dienoate (CC(=O)\C=C/C=C(/O)C([O-])=O) + OH- => Acetate (CC([O-])=O) + cis-2-Hydroxypenta-2,4-dienoate (O\C(=C\C=C)C([O-])=O); catalysed by 2-hydroxy-6-oxohepta-2,4-dienoate hydrolase (EC 3.7.1.-); rule bt0040: 1-Aldo/keto-2,4-diene-5-ol to Carboxylate + 1-ene-4-one; reference: Menn FM, Zylstra GJ, Gibson DT. Gene (1991) 104(1): 91-4.
15. cis-2-Hydroxypenta-2,4-dienoate (O\C(=C\C=C)C([O-])=O) + H2O => 4-Hydroxy-2-oxovalerate (CC(O)CC(=O)C([O-])=O); catalysed by 2-oxopent-4-enoate hydratase (EC 4.2.1.80); rule bt0021: 1-Oxo 2- or 3-ene derivative to 1-Oxo-3-hydroxy derivative; reference: Lau PC, Bergeron H, Labbe D, Wang Y, Brousseau R, Gibson DT. Gene (1994) 146(1): 7-13.
16. 4-Hydroxy-2-oxovalerate (CC(O)CC(=O)C([O-])=O) => Acetaldehyde + Pyruvate (CC(=O)C([O-])=O); catalysed by 4-hydroxy-2-oxovalerate aldolase (EC 4.1.3.39); rule bt0043: 2-Oxo-4-hydroxycarboxylate to Aldehyde + Pyruvate; reference: Lau PC, Bergeron H, Labbe D, Wang Y, Brousseau R, Gibson DT. Gene (1994) 146(1): 7-13.
Shares reactions with the pathways: 4-Chlorobiphenyl; Ethylbenzene; Styrene.

Text map:
       Toluene        Toluene          Toluene          Toluene      Toluene
    Ps. mendocina                   Ps. pickettii      Ps. putida Ps. mendocina
          F1       (pWWO) or (pTOL)      PK01                          KR1
          |              |                |                |            |
          | toluene      | toluene        | toluene        | toluene    | toluene
          | side-chain   | 2-monooxygenase| 3-monooxygenase| dioxygenase| 4-monooxygenase
          | monooxygenase|                |                |            |
          | (xylene      |                |  to and from   |            |         from the
          |monooxygenase)|                |  the m-Cresol  |            |    Toluene-4-sulfonate
          |              |                |     Pathway    |            |    and Trinitrotoluene
          |              |                |        ^       |            |          Pathways
          v              v                v        |       v            v             |
        Benzyl       2-Hydroxy-       3-Hydroxy- <-+     Toluene-    4-Hydroxy- <-----+
       alcohol        toluene          toluene      cis-dihydrodiol  toluene
          |                \              |              /              |
          |                 \             |             /               |
          | benzyl           \   toluene  | toluene    /  toluene       | 4-cresol
from the  | alcohol           \  2-mono-  | 3-mono-   / cis-dihydrodiol | dehydrogenase
Mandelate | dehydrogenase      \ oxygenase| oxygenase/   dehydrogenase  | (hydroxylating)
Pathway   |                     \         |         /                   |
   |      |                      \        |        /                    |
   |      |             from the  \       |       /  from the           |
   |      v             m-Xylene   \      v      /   1-Methyl-          v
   +>Benzaldehyde       and o-Xylene--->3-Methyl-<---naphthalene    4-Hydroxy-
          |             Pathways        catechol     Pathway       benzaldehyde
          |                               |                             |
          |                               |                             |
          | benzaldehyde                  | catechol                    | 4-hydroxy-
          | dehydrogenase                 | 2,3-dioxygenase             | benzaldehyde
          |                               |                             | dehydrogenase
          |                               |                             |
          |                               |                             |
          |                               |                             |
          v                               v                             v
       Benzoate                   cis,cis-2-Hydroxy-               4-Hydroxy-
          |                     6-oxohepta-2,4-dienoate             benzoate
          |                               |                             |
          |                               |                             |
          v                               | cis,cis-2-hydroxy-          |
        to the                            | 6-oxohepta-2,4-dienoate     |
       Benzoate                           | hydrolase                   |
       Pathway                            |                             |
                                          |                             |
                                          |                             |
        from the                          v                             v
 Carbazole and Cinnamate ------> cis-2-Hydroxypenta-                  to the
        Pathways                    2,4-dienoate                     Vanillin
                                          |                          Pathway
                                          |
                                          | cis-2-hydroxypenta-
                                          | 2,4-dienoate
                                          | hydratase
                                          |
                                          |
                                          |
                                          v
                                  4-Hydroxy-2-oxo-
                                      valerate
                                          |
                                          | 4-hydroxy-2-oxo-
                                          | valerate aldolase
                                          |
                                          v
                             Acetaldehyde + Pyruvate
                                  |            |
                                  |            |
                                  |            |
                                  |            |
                                  |            |
                                  v            v
                            Intermediary  Intermediary
                             Metabolism    Metabolism
                               (KEGG)        (KEGG)